Viomycin
KEGG compound C01540

## Properties
- Formula: C25H43N13O10
- Exact mass: 685.3256
- Mol weight: 685.69
- Sequence: 0 beta-Lys  1 Dpr  2 Ser  3 Ser  4 Ala  5 Cpd  (Cyclization: 1-5)
- Type: NRP
- Organism: Streptomyces vinaceus
- Gene: 0 vioO [UP:Q6WZ98] vioM [UP:Q6WZA0]; 1 vioF [UP:Q6WZA7]; 2-3 vioA [UP:Q6WZB2]; 4 vioI [UP:Q6WZA4]; 5 vioG [UP:Q84CG4]

## Reactions
- ATP + Viomycin <=> ADP + O-Phosphoviomycin (R03607, EC 2.7.1.103)

## Pathways
- Biosynthesis of various antibiotics (map00998)
- Nonribosomal peptide structures (map01054)
- Biosynthesis of secondary metabolites (map01110)

## Comment
- 4 Ala is modified by beta-Ureidodehydro. (i.e. beta-Ureidodehydroalanine, Uda)

## Cross-references
- CAS: 32988-50-4
- PubChem: 4701
- ChEBI: 15782
- 3DMET: B01463
- NIKKAJI: J358.703G
